Lipoprotein biosynthesis (diacylglyceryl transfer) in Streptococcus pneumoniae serotype 19F (strain G54)

Class: Protein modification

Member: Phosphatidylglycerol--prolipoprotein diacylglyceryl transferase, gene lgt (SPG_1353), UniProt B5E5S0, EC 2.5.1.145
  L-cysteinyl-[prolipoprotein] + a 1,2-diacyl-sn-glycero-3-phospho-(1'-sn-glycerol) = an S-1,2-diacyl-sn-glyceryl-L-cysteinyl-[prolipoprotein] + sn-glycerol 1-phosphate + H(+) [RHEA:56712]
  Location: Cell membrane; Multi-pass membrane protein
  Function: Catalyzes the transfer of the diacylglyceryl group from phosphatidylglycerol to the sulfhydryl group of the N-terminal cysteine of a prolipoprotein, the first step in the formation of mature lipoproteins.
  Evidence for the pathway: by sequence model
